MNXR121541: 4-galactosyl-N-acetylglucosaminide 3-alpha-L-fucosyltransferase

Reaction: GDP (MNXM1103285) + a B (Lewis y) histo-blood group epitope (MNXM166774) = GDP-beta-L-fucose (MNXM1364176) + a B type 2 histo-blood group antigen (MNXM164450)
Not balanced or not checked.
Compounds:
- GDP (MNXM1103285; chebi:58189), C10H12N5O11P2, charge -3, SMILES NC1=NC2=C(N=CN2[C@@H]2O[C@H](COP(=O)([O-])OP(=O)([O-])[O-])[C@@H](O)[C@H]2O)C(=O)N1
- a B (Lewis y) histo-blood group epitope (MNXM166774; metacycM:Antigen-BLey), C32H54NO24*, charge 0, SMILES [*]O[C@@H]1O[C@H](CO)[C@@H](O[C@H]2O[C@H](CO)[C@H](O)[C@H](O[C@H]3O[C@H](CO)[C@H](O)[C@H](O)[C@H]3O)[C@H]2O[C@@H]2O[C@@H](C)[C@@H](O)[C@@H](O)[C@@H]2O)[C@H](O[C@@H]2O[C@@H](C)[C@@H](O)[C@@H](O)[C@@H]2O)[C@H]1NC(C)=O
- GDP-beta-L-fucose (MNXM1364176; chebi:57273), C16H23N5O15P2, charge -2, SMILES C[C@@H]1O[C@H](OP(=O)([O-])OP(=O)([O-])OC[C@H]2O[C@@H](N3C=NC4=C3N=C(N)NC4=O)[C@H](O)[C@@H]2O)[C@@H](O)[C@H](O)[C@@H]1O
- a B type 2 histo-blood group antigen (MNXM164450; metacycM:Type-2-B-antigen), C26H44NO20*, charge 0, SMILES [*]O[C@@H]1O[C@H](CO)[C@@H](O[C@@H]2O[C@H](CO)[C@H](O)[C@H](O[C@H]3O[C@H](CO)[C@H](O)[C@H](O)[C@H]3O)[C@H]2O[C@@H]2O[C@@H](C)[C@@H](O)[C@@H](O)[C@@H]2O)[C@H](O)[C@H]1NC(C)=O
EC numbers: 2.4.1.152 (4-galactosyl-N-acetylglucosaminide 3-alpha-L-fucosyltransferase)

The same reaction in each source database:
- MetaCyc RXN-18251: GDP-beta-L-fucose + a B type 2 histo-blood group antigen => a B (Lewis y) histo-blood group epitope + H+ + GDP
- ModelSEED rxn47094: GDP-beta-L-fucose + Type-2-B-antigen = GDP + Antigen-BLey
